MNXR146828: raffinose:raffinose 1F-alpha-D-galactosyltransferase

Reaction: sucrose + 1(F)-alpha-D-galactosylraffinose = 2 raffinose
Mass and charge balanced.
EC numbers: 2.4.1.166 (raffinose--raffinose alpha-galactosyltransferase)

The same reaction in each source database:
- KEGG R00039 (raffinose:raffinose 1F-alpha-D-galactosyltransferase): 2 Raffinose <=> Lychnose + Sucrose
- MetaCyc RXN-11490: 2 raffinose => lychnose + sucrose
- Rhea 14125: 2 raffinose = 1(F)-alpha-D-galactosylraffinose + sucrose
- ModelSEED rxn21869 (RXN-11490.c): 2 Melitose = Sucrose + lychnose
